NUP93: innate immunity interactions
Curated in InnateDB. Organism: Homo sapiens.

- ADRB2 physically associates with NUP93 (physical association). coimmunoprecipitation, epithelial cell, embryonic kidney cell line, PMID 23798571
- EEB physically associates with NUP93 (physical association). anti bait coimmunoprecipitation, epithelial cell, prostate gland, PMID 24457600
- RNF2 (RING1B) physically associates with NUP93 (physical association). anti bait coimmunoprecipitation, epithelial cell, prostate gland, PMID 24457600
- SUZ12 physically associates with NUP93 (physical association). anti bait coimmunoprecipitation, epithelial cell, prostate gland, PMID 24457600